Pathway figure: Actin Modulation byC. jejunito promote mitochondrial aggregation and iron homoeostasis, for intracellular survival and persistence
Paper: A two-step actin-mediated strategy enables Campylobacter jejuni to promote mitochondrial aggregation and iron homeostasis, for intracellular survival and persistence. Fauzy Nasher, et al. Commun Biol. 2026;9(NA). PMC13018571, F7

Caption: 1. Attachment to A. castellanii: C. jejuni approaches A. castellanii and binds to yet-unknown pathogen recognition receptors (PRRs)74, utilizing its glycosylated flagella for attachment42. 2. Secretion of CiaD Protein: Upon contact, C. jejuni secretes the CiaD effector protein, initiating host signalling cascades52. 3. CiaD-mediated Actin Polymerization: CiaD promotes actin polymerization via IQGAP1 and cortactin-dependent Arp2/3 pathway53,54. This cytoskeletal rearrangement facilitates acanthopodia formation and enhances the surface area, aiding in phagocytic cup development. 4. Internalization of C. jejuni: During this process, (i) the resulting phagosome associates with host mitochondria in an actin-dependent manner. 5. Transition to Campylobacter-Containing Vacuole (CCV) and Actin Depolymerization: As the phagosome matures into a CCV, (ii) C. jejuni secretes CiaI, which inhibits phagosome-lysosome fusion62 by promoting localized actin depolymerization. This subsequently remodels mitochondrial dynamics, leading to aggregation and iron redistribution. The localized accumulation of iron near the CCV triggers ROS production via Fenton chemistry. Simultaneously, mitochondrial membrane potential (ΔΨM) and ATP levels rise, A. castellanii, (iii) exports iron from mitochondria into vacuolar compartments via the Ccc1/VIT1 transporter system35, concurrently, C. jejuni upregulates iron sequesters and oxidative stress defences to buffer increased ROS. 6. Enhanced C. jejuni persistence: This creates a long-term favourable niche for C. jejuni survival—even following A. castellanii encystation27. Dashed arrows indicate hypothesized pathways. ΔΨM++ = increased membrane potential; ΔΨM = normal membrane potential (Fig. generated using Biorender (biorender.com))
